UMP biosynthesis via salvage pathway in Campylobacter jejuni subsp. jejuni serotype O:23/36 (strain 81-176)

Class: Pyrimidine metabolism

Sub-pathway: UMP from uracil
Step 1 of 1: Uracil phosphoribosyltransferase, gene upp (CJJ81176_1303), UniProt A1W0S0, EC 2.4.2.9
  UMP + diphosphate = 5-phospho-alpha-D-ribose 1-diphosphate + uracil [RHEA:13017]
  Cofactors: Mg(2+)
  Regulation: Allosterically activated by GTP.
  Function: Catalyzes the conversion of uracil and 5-phospho-alpha-D-ribose 1-diphosphate (PRPP) to UMP and diphosphate.
  Evidence for the pathway: by sequence model
